Distinct regulation of apoptosis pathway genes in neurons and fibroblasts in response to VZV infection
Cellular Transcriptome Analysis Reveals Differential Expression of Pro- and Antiapoptosis Genes by Varicella-Zoster Virus-Infected Neurons and Fibroblasts. Amos Markus, et al. J Virol. 2014 Jul;88(13):7674-7677. PMC4054417, FIG 3

Distinct regulation of apoptosis pathway genes in neurons and fibroblasts in response to VZV infection. Pathway diagram modified from KEGG pathway database (www.genome.jp/kegg/). Red boxes, genes upregulated in fibroblasts; blue boxes, those upregulated in neurons; purple boxes, upregulated genes common to the two cell types.

Candidate Homo sapiens genes, from OCR of the figure and alias matching: FADD, TRADD, TRAF2, BID, BAG3, ENDOG, MCL1, MYD88, BCL2, CYCS, APAF1, NFKBIB, NFKBIE, DNAJA3
